SynGO synapse annotation of Cspg5
Organism: Mus musculus
Type: Gene Ontology causal activity model
Rationale: CALEB-deficient mice display impaired synaptic function in juvenile but not adult synapses of the colliculus superior (Fig. 5). In particular, CALEB deficiency affect presynaptic properties at early developmental stages (Fig. 6).. Experimental description: "Spontaneous Frequencies of EPSCs and IPSCs Are Reduced in CALEB-Deficient Mice at Early Postnatal but Not Mature Stages, while Synapse Numbers Remained Unchanged", p. 239, legend to fig. 5
Gene products: Cspg5

Annotated activities:
1. activity of Cspg5 [PMID 15848802]
   part of: regulation of synaptic vesicle exocytosis (occurs in glutamatergic synapse (part of midbrain)) [PMID 15848802]

2. activity of Cspg5 [PMID 15848802]
   part of: regulation of synaptic vesicle exocytosis (occurs in GABA-ergic synapse (part of midbrain)) [PMID 15848802]